NAD(+) hydrolase SARM1 (gene SARM1, UniProt Q6SZW1, HMDBP12375); also called NADase SARM1, hSARM1, NADP(+) hydrolase SARM1, Sterile alpha and Armadillo repeat protein, Sterile alpha and TIR motif-containing protein 1, Sterile alpha motif domain-containing protein 2, Tir-1 homolog, MyD88-5, SAM domain-containing protein 2, HsTIR

Organism: Homo sapiens
EC: 3.2.2.6, 3.2.2.-
Specific function: NAD(+) hydrolase, which plays a key role in axonal degeneration following injury by regulating NAD(+) metabolism (PubMed:25908823, PubMed:27671644, PubMed:28334607). Acts as a negative regulator of MYD88- and TRIF-dependent toll-like receptor signaling pathway by promoting Wallerian degeneration, an injury-induced form of programmed subcellular death which involves degeneration of an axon distal to the injury site (PubMed:15123841, PubMed:16964262, PubMed:20306472, PubMed:25908823). Wallerian degeneration is triggered by NAD(+) depletion: in response to injury, SARM1 is activated and catalyzes cleavage of NAD(+) into ADP-D-ribose (ADPR), cyclic ADPR (cADPR) and nicotinamide; NAD(+) cleavage promoting cytoskeletal degradation and axon destruction (PubMed:25908823, PubMed:28334607, PubMed:30333228, PubMed:31128467, PubMed:31439793, PubMed:32049506, PubMed:32828421, PubMed:31439792, PubMed:33053563). Also able to hydrolyze NADP(+), but not other NAD(+)-related molecules (PubMed:29395922). Can activate neuronal cell death in response to stress (PubMed:20306472). Regulates dendritic arborization through the MAPK4-JNK pathway (By similarity). Involved in innate immune response: inhibits both TICAM1/TRIF- and MYD88-dependent activation of JUN/AP-1, TRIF-dependent activation of NF-kappa-B and IRF3, and the phosphorylation of MAPK14/p38 (PubMed:16964262).
Domains: SAM_2 (PF07647), TIR_2 (PF13676)

Associated metabolites:
Cyclic ADP-ribose

Gene Ontology:
Biological process: response to axon injury; signal transduction; regulation of neuron death; NAD catabolic process; negative regulation of MyD88-independent toll-like receptor signaling pathway; positive regulation of neuron death; regulation of dendrite morphogenesis; innate immune response; cell differentiation; nervous system development; regulation of apoptotic process; response to glucose stimulus
Cellular component: extrinsic to mitochondrial outer membrane; dendrite; axon; mitochondrion; cytoplasm; cytosol; synapse; microtubule
Molecular function: signaling adaptor activity; NAD+ nucleosidase activity; NAD+ nucleotidase, cyclic ADP-ribose generating; NAD(P)+ nucleosidase activity; identical protein binding

References:
PMID 9628581, PMID 11386760, PMID 15123841, PMID 16964262, PMID 16985498, PMID 17724133, PMID 20306472, PMID 22145856, PMID 25908823, PMID 27671644, PMID 28334607, PMID 29395922, PMID 31128467, PMID 31439793, PMID 32049506, PMID 32828421, PMID 31278906, PMID 31439792, PMID 33053563